A drug

Properties:
  Type: Antibody-drug conjugate

Efficacy:
  Antineoplastic, Anti-CD70 antibody

Targets:
  TNFSF7 (CD70)

Pathways of the targets:
  Cytokine-cytokine receptor interaction (hsa04060)

The drug described above: Vorsetuzumab mafodotin (USAN/INN)
KEGG drug D10341

Classification:
  Target-based classification of drugs > Signaling molecules and receptors > Cytokines > Tumor necrosis factors > TNFSF7 (CD70)

Comment:
  See Mafodotin

Cross-references:
  CAS: 1165741-01-4
  PubChem: 172232435
